# carboxypeptidase X2
KEGG ortholog K08639
Symbol: CPXM2

## Functional classification
- KEGG Orthology (KO) > Brite Hierarchies > Protein families: metabolism > Peptidases and inhibitors
- Peptidases and inhibitors > Metallo peptidases > Family M14: carboxypeptidase A family

## Genes in model organisms
- Homo sapiens (human): CPXM2
- Mus musculus (house mouse): Cpxm2
- Rattus norvegicus (rat): Cpxm2

## Cross-references
- GO: 0004181

## References
- Lei Y et al. Identification of mouse CPX-1, a novel member of the metallocarboxypeptidase gene family with highest similarity to CPX-2. DNA Cell Biol 18:175-85 (1999) doi:10.1089/104454999315565
- Niu G et al. Overexpression of CPXM2 predicts an unfavorable prognosis and promotes the proliferation and migration of gastric cancer. Oncol Rep 42:1283-1294 (2019) doi:10.3892/or.2019.7254
